A biosynthetic gene cluster
Organism: Actinobacillus pleuropneumoniae (NCBI taxon 715)
Biosynthetic class: saccharide
Locus: AY357726.1
Annotation: completeness unknown, quality questionable, entry retired (Low quality entry).

This cluster makes capsular polysaccharide (MIBiG BGC0000750).

Compounds
- capsular polysaccharide: C15H29O16P, 496.1193 Da; SMILES CCCO[C@@H]1C([C@]([C@H]([C@H](O1)CO)O[C@H]2[C@@H]([C@H]([C@H]([C@H](O2)CO)O)O)O)(O)OP(=O)(O)O)(O)O; database ids pubchem:195740